# Sacubitril valsartan sodium hydrate (JAN)
KEGG drug D10226
Also called: Sacubitril mixture with valsartan; Entresto (TN)

[Properties]
Formula: (C24H27N5O3. 2Na)2. (C24H28NO5. Na)2. 5H2O
Exact mass: 1914.8077
Mol weight: 1915.98

[Efficacy]
Antihypertensive

[Targets]
MME (CD10)
AGTR1

[Pathways of the targets]
Renin-angiotensin system (hsa04614)

[Class]
Cardiovascular agent
DG01925  Renin-angiotensin system inhibitor
DG03231  Antihypertensive

[Products]
SACUBITRIL AND VALSARTAN (ANI Pharmaceuticals), SACUBITRIL AND VALSARTAN (Alembic Pharmaceuticals Limited), SACUBITRIL AND VALSARTAN (Alembic Pharmaceuticals), SACUBITRIL AND VALSARTAN (American Health Packaging), SACUBITRIL AND VALSARTAN (Amneal Pharmaceuticals NY LLC), SACUBITRIL AND VALSARTAN (Aphena Pharma Solutions - Tennessee), SACUBITRIL AND VALSARTAN (Aphena Pharma Solutions - Tennessee), SACUBITRIL AND VALSARTAN (Aphena Pharma Solutions - Tennessee), SACUBITRIL AND VALSARTAN (Aphena Pharma Solutions - Tennessee), SACUBITRIL AND VALSARTAN (Aphena Pharma Solutions - Tennessee), SACUBITRIL AND VALSARTAN (Aphena Pharma Solutions - Tennessee), SACUBITRIL AND VALSARTAN (Ascend Laboratories), SACUBITRIL AND VALSARTAN (Ascend Laboratories), SACUBITRIL AND VALSARTAN (AvKARE), SACUBITRIL AND VALSARTAN (AvKARE), SACUBITRIL AND VALSARTAN (AvPAK), SACUBITRIL AND VALSARTAN (Biocon Pharma), SACUBITRIL AND VALSARTAN (Camber Pharmaceuticals), SACUBITRIL AND VALSARTAN (Coupler LLC), SACUBITRIL AND VALSARTAN (Dr. Reddy's Laboratories), SACUBITRIL AND VALSARTAN (Golden State Medical Supply), SACUBITRIL AND VALSARTAN (Laurus Labs Limited), SACUBITRIL AND VALSARTAN (Lupin Pharmaceuticals), SACUBITRIL AND VALSARTAN (Macleods Pharmaceuticals Limited), SACUBITRIL AND VALSARTAN (Major Pharmaceuticals), SACUBITRIL AND VALSARTAN (NorthStar RxLLC), SACUBITRIL AND VALSARTAN (Novadoz Pharmaceuticals LLC), SACUBITRIL AND VALSARTAN (Novugen Pharma (USA) LLC), SACUBITRIL AND VALSARTAN (Novugen Pharma (USA) LLC), SACUBITRIL AND VALSARTAN (Somerset Therapeutics), SACUBITRIL AND VALSARTAN (Torrent Pharmaceuticals Limited), SACUBITRIL AND VALSARTAN (XLCare Pharmaceuticals), SACUBITRIL AND VALSARTAN (Zydus Lifesciences Limited), SACUBITRIL AND VALSARTAN (Zydus Pharmaceuticals USA)

[Classification]
Anatomical Therapeutic Chemical (ATC) classification > C CARDIOVASCULAR SYSTEM > C09 AGENTS ACTING ON THE RENIN-ANGIOTENSIN SYSTEM > C09D ANGIOTENSIN II RECEPTOR BLOCKERS (ARBs), COMBINATIONS > C09DX Angiotensin II receptor blockers (ARBs), other combinations > C09DX04 Valsartan and sacubitril
USP drug classification > Cardiovascular Agents > Cardiovascular Agents, Combinations > Sacubitril/ Valsartan
Therapeutic category of drugs in Japan > 2  Agents affecting individual organs > 21  Cardiovascular agents > 214  Antihypertensives > 2149  Others
Therapeutic category of drugs in Japan > 2  Agents affecting individual organs > 21  Cardiovascular agents > 219  Miscellaneous > 2190  Miscellaneous
Drug groups > Cardiovascular agent > DG01925  Renin-angiotensin system inhibitor
Drug groups > Cardiovascular agent > DG03231  Antihypertensive
Target-based classification of drugs > G Protein-coupled receptors > Rhodopsin family > Angiotensin > AGTR1
Target-based classification of drugs > Peptidases and inhibitors > Metallo peptidases > Family M13 > MME (CD10)
New drug approvals in the USA [br08319.html] > New molecular entities and new therapeutic biological products
New drug approvals in Europe [br08329.html] > European public assessment reports (EPAR) authorised medicine
New drug approvals in Japan [br08318.html] > Drugs with new active ingredients
New drug approvals in the USA, Europe and Japan [br08328.html] > Approval dates by FDA, EMA and PMDA

[Comment]
Treatment of cardiovascular disease (chronic heart failure, symptomatic heart failure)
Therapeutic category: 2149 2190
ATC code: C09DX04
Product: D10226<JP/US>

[Cross-references]
CAS: 936623-90-4
PubChem: 163312257
